Reaction: L-Leucyl-L-alanine + Benzyloxycarbonyl-Phe-Gly-Gly = Benzyloxycarbonyl-Phe-Gly-Gly-Leu-Ala + H2O
Not balanced or not checked.
Compounds:
- L-Leucyl-L-alanine (MNXM1371085; sabiorkM:24771), C9H18N2O3, charge 0, SMILES CC(C)CC(N)C(O)=NC(C)C(=O)O
- Benzyloxycarbonyl-Phe-Gly-Gly (MNXM167227; sabiorkM:29558)
- Benzyloxycarbonyl-Phe-Gly-Gly-Leu-Ala (MNXM167228; sabiorkM:29559)
- H2O (WATER; mnx:WATER), H2O, charge 0, SMILES [H]O[H]

The same reaction in each source database:
- SABIO-RK: H2O + Benzyloxycarbonyl-Phe-Gly-Gly-Leu-Ala = Leu-Ala + Benzyloxycarbonyl-Phe-Gly-Gly

Names: thermolysin
EC numbers: 3.4.24.27 (thermolysin)
Source identifiers: SABIO-RK 13872
MetaNetX MNXR132415
